Nuclear cap-binding complex
Organism: Mus musculus
Complex Portal accession: CPX-923
Also called: CBC; CBP20-CBP80 complex; Cap complex
Assembly: Heterodimer

Binds co-transcriptionally to the 5-prime, m7GpppG-cap (m7G-cap) structures of all RNA polymerase II transcripts (pre-mRNAs and pre-miRNAs). Required for processes such as transcription elongation, pre-mRNA splicing through commitment and NELF complexes and spliceosome formation, classic mRNA 3-prime end processing, suppression of poly-A tail formation in histone 3-prime end pre-mRNA processing in complex with serrate (Srrt/Ars2, Q99MR6) and NELF complex, nuclear export of mRNAs and U snRNAs in complex with importin-alpha and either Alyref2 (Q9JJW6) and TREX complex (mRNAs) or Phax-Xpo1/Crm1-Ran.GTP complex (U snRNAs), degradation of nuclear mRNAs via nonsense-mediated decay (NMD), primary miRNA processing in complex with serrate (Srrt/Ars2), miRNA-mediated RNA interference and the pioneer round of translation. During the pioneer round of translation it interacts with Ctif (Q6PEE2) which facilitates the eventual release of CBC from the transcript and its replacement by the cytoplasmic cap-binding complex eIF4F. In the cytosol, importin-beta interacts with CBC-bound importin-alpha and promotes the dissociation of the RNA from CBC. Importin-complex-bound CBC gets reimported into the nucleus for reuse. Ncbp1 phosphorylation correlate with increased cap-dependent splicing activity. Histone pre-mRNA processing and the pioneer round of translation may be restricted to mammalian CBC.

Properties: Ncbp2 directly binds the capped RNAs and Ncbp1 is required to stabilize the movement of the N-terminal loop of NCBP2 and lock the CBC into a high affinity cap-binding state with the cap structure.

Gene Ontology: snRNA binding (GO:0017069); mRNA 3'-end processing (GO:0031124); gene silencing by miRNA (GO:0035195); mRNA transcription by RNA polymerase II (GO:0042789); RNA 7-methylguanosine cap binding (GO:0000340); alternative mRNA splicing, via spliceosome (GO:0000380); mRNA splicing, via spliceosome (GO:0000398); mRNA binding (GO:0003729); cytoplasm (GO:0005737); mRNA export from nucleus (GO:0006406); histone mRNA metabolic process (GO:0008334); nuclear-transcribed mRNA catabolic process, nonsense-mediated decay (GO:0000184); positive regulation of transcription elongation from RNA polymerase II promoter (GO:0032968); cap-dependent translational initiation (GO:0002191); nucleus (GO:0005634); nuclear cap binding complex (GO:0005846); snRNA export from nucleus (GO:0006408); primary miRNA processing (GO:0031053)

Components:
Ncbp1 (Nuclear cap-binding protein subunit 1, UniProt Q3UYV9), 1 copy
Ncbp2 (Nuclear cap-binding protein subunit 2, UniProt Q9CQ49), 1 copy

Evidence: biological system reconstruction evidence based on orthology evidence used in manual assertion (ECO:0005544)
References: PMID 24354960